ASAH2, N-acylsphingosine amidohydrolase (non-lysosomal ceramidase) 2 (Homo sapiens)

Lipid-related gene in the LIPID MAPS Proteome Database (LMP006735). Gene ID 56624. UniProt Q9NR71.

Synonyms: BCDase; HNAC1; LCDase; N-CDase; NCDase
Map Location: 10q11.21
EC Number: 3.5.1.23
Summary: Ceramidases (EC 3.5.1.23), such as ASAH2, catalyze hydrolysis of the N-acyl linkage of ceramide, a second messenger in a variety of cellular events, to produce sphingosine. Sphingosine exerts both mitogenic and apoptosis-inducing activities, and its phosphorylated form functions as an intra- and intercellular second messenger (see MIM 603730) (Mitsutake et al., 2001 [PubMed 11328816]).[supplied by OMIM, Mar 2008]
Biophysicochemical Properties: Kinetic parameters: KM=71.4 uM for octanoyl-sphingosine ; KM=66 uM for palmitoyl-sphingosine {ECO
Catalytic Activity: N-acylsphingosine + H(2)O = a carboxylate + sphingosine. {ECO
Enzyme Regulation: Inhibited by dithiothreitol (DTT), 2- mercaptoethanol, Zn(2+), Cu(2+) and Fe(2+). Enhanced by Na(+) and Ca(2+), and at lower level Mg(2+) and Mn(2+).
Function: Hydrolyzes the sphingolipid ceramide into sphingosine and free fatty acid at an optimal pH of 6.5-8.5. Acts as a key regulator of sphingolipid signaling metabolites by generating sphingosine at the cell surface. Acts as a repressor of apoptosis both by reducing C16-ceramide, thereby preventing ceramide-induced apoptosis, and generating sphingosine, a precursor of the antiapoptotic factor sphingosine 1-phosphate. Probably involved in the digestion of dietary sphingolipids in intestine by acting as a key enzyme for the catabolism of dietary sphingolipids and regulating the levels of bioactive sphingolipid metabolites in the intestinal tract. {ECO
Ptm: N-glycosylated. Required for enzyme activity (By similarity).
Ptm: O-glycosylated. Required to retain it as a type II membrane protein at the cell surface.
Ptm: Phosphorylated. May prevent ubiquitination and subsequent degradation (By similarity).
Ptm: Ubiquitinated, leading to its degradation by the proteasome. Ubiquitination is triggered by nitric oxid (By similarity).
Similarity: Belongs to the neutral ceramidase family.
Subcellular Location: Cell membrane ; Single-pass type II membrane protein . Note=The neutral ceramidase soluble form is a secreted protein. According to PubMed:10781606, it is mitochondrial. However, they used a shorter form in its N- terminus, which may explain this localization which probably does not exist in vivo.
Tissue Specificity: Primarily expressed in the intestine (PubMed:17334805). Ubiquitously expressed with higher levels in kidney, skeletal muscle and heart (PubMed:10781606). According to PubMed:17334805, ubiquitous expression attributed to ASAH2 may be actually that of the paralog ASAH2B. {ECO
BioCyc pathways: sphingosine and sphingosine-1-phosphate metabolism
Reactome pathways: Glycosphingolipid metabolism
GO function: ceramidase activity (IEA)
GO process: apoptotic process (IEA); ceramide metabolic process (TAS); glycosphingolipid metabolic process (TAS); signal transduction (TAS); small molecule metabolic process (TAS); sphingolipid metabolic process (TAS)
GO component: integral component of membrane (IEA); mitochondrion (TAS); plasma membrane (TAS)
Domains: Neutral/alkaline nonlysosomal ceramidase